Proposed biosynthetic pathway of zeaxanthin diglucoside in Pseudomonas sp
Discovery and engineering of an endophytic Pseudomonas strain from Taxus chinensis for efficient production of zeaxanthin diglucoside. Ozkan Fidan, et al. J Biol Eng. 2019;13:66. PMC6676639, Fig. 1

Proposed biosynthetic pathway of zeaxanthin diglucoside in Pseudomonas sp. 102515. The involved enzymes include isopentenyl-diphosphate delta-isomerase (PsIdi), geranylgeranyl pyrophosphate synthetase (PsCrtE), phytoene synthase (PsCrtB), lycopene synthase (PSCrtI), lycopene cyclase (PsCrtY), β-carotene hydroxylase (PsCrtZ), and zeaxanthin glucosyltransferase (PsCrtX)
